arachidonate 15-lipoxygenase (second type) / 8-lipoxygenase (S-type)
KEGG ortholog K08022
Symbol: ALOX15B
EC: 1.13.11.33, 1.13.11.-

Reactions catalysed:
Arachidonate + Oxygen <=> 15(S)-HPETE (R01593)
Arachidonate + Oxygen <=> 8(S)-HPETE (R07053)

Pathways:
Arachidonic acid metabolism (map00590)
Metabolic pathways (map01100)
Serotonergic synapse (map04726)

Functional classification:
Enzymes > 1. Oxidoreductases > 1.13  Acting on single donors with incorporation of molecular oxygen (oxygenases) > 1.13.11  With incorporation of two atoms of oxygen > 1.13.11.33  arachidonate 15-lipoxygenase

Genes in model organisms:
Homo sapiens (human): ALOX15B
Mus musculus (house mouse): Alox8
Rattus norvegicus (rat): Alox15b

Cross-references:
GO: 0050473

References:
Kuhn H et al. Mammalian arachidonate 15-lipoxygenases structure, function, and biological implications. Prostaglandins Other Lipid Mediat 68-69:263-90 (2002) doi:10.1016/S0090-6980(02)00035-7
